DNA containing guanine (cpd13370) in ModelSEED biochemistry

formula C20H26N5O17P3R2, charge -4, mass 704.0

KEGG C11475

Formed in:
- Protein L-cysteine + DNA containing 6-O-methylguanine <=> Protein S-methyl-L-cysteine + DNA containing guanine (rxn06647, EC 2.1.1.63)
- dGTP + Depurinated DNA <=> Deoxyribose triphosphate + DNA containing guanine (rxn11679, EC 2.6.99.1)
- DNA 2,6-diamino-5-formamido-3,4-dihydro-4-oxopyrimidine <=> H2O + DNA containing guanine (rxn11912, EC 4.3.2.4)